RAC3 (Homo sapiens): relations recorded in Comparative Toxicogenomics Database
This database curates links between chemicals and genes. Its gene-to-gene pairs are inferred by rule, often only because both genes are linked to the same chemical, so the cited papers may not show a direct effect.

RAC3 has its state changed by OGA.
RAC3 is affected by 17beta-estradiol [PMID 17622325]; 2-palmitoylglycerol [PMID 37199045]; Atropine [PMID 17390078]; Copper [PMID 30911355]; Nor-9-carboxy-delta9-THC [PMID 30521419]; Resveratrol [PMID 17804521]; aldehyde [PMID 25014914]; all-trans-retinoic acid [PMID 23724009]; amiodarone [PMID 19774075]; aristolochic acid A [PMID 33212167]; beauvericin [PMID 32407736]; benzo[a]pyrene [PMID 27901495]; bisphenol A [PMID 34186270]; butanal [PMID 26079696]; chelator [PMID 30911355]; cisplatin [PMID 27392435]; cobalt dichloride [PMID 19320972]; copper(II) sulfate [PMID 19549813]; cyclosporin A [PMID 27989131]; doxorubicin [PMID 29803840]; enniatin [PMID 32407736]; enzyme inhibitor [PMID 23301498]; irinotecan [PMID 15956246]; isoflavones [PMID 17374662]; lead(0) [PMID 28903495].
RAC3 is affected by parathion [PMID 17390078, 17622325]; pentanal [PMID 26079696]; propanal [PMID 26079696]; quercitrin [PMID 25193878]; simvastatin [PMID 20045437]; temozolomide [PMID 31758290]; valproic acid [PMID 25979313, 29154799]; vorinostat [PMID 27188386].